Network: SM to DNA adducts/cross-links
KEGG network element N01387, Homo sapiens
Type: Env factor

Definition:
SM == DNA

Steps:
Step 1: SM (Sulfur mustard) forms a complex with DNA.

Perturbants:
* C19164 (SM)  Sulfur mustard

Metabolites:
* DNA (C00039)

Network maps:
* DNA adduct formation (cancer) (nt06250)

Pathways:
* Chemical carcinogenesis - DNA adducts (hsa05204)

Diseases:
* Non-small cell lung cancer (H00014)
* Small cell lung cancer (H00013)

References:
* Matijasevic Z and Volkert MR. Base excision repair sensitizes cells to sulfur mustard and chloroethyl ethyl sulfide. DNA Repair (Amst) 6:733-41 (2007) doi:10.1016/j.dnarep.2006.12.014
* Kehe K and Szinicz L. Medical aspects of sulphur mustard poisoning. Toxicology 214:198-209 (2005) doi:10.1016/j.tox.2005.06.014
* Razavi SM et al. Cancer Events After Acute or Chronic Exposure to Sulfur Mustard: A Review of the Literature. Int J Prev Med 7:76 (2016) doi:10.4103/2008-7802.182733
* Hosseini-khalili A et al. Mustard gas exposure and carcinogenesis of lung. Mutat Res 678:1-6 (2009) doi:10.1016/j.mrgentox.2009.05.022
* Zubel T et al. Mass spectrometric analysis of sulfur mustard-induced biomolecular adducts: Are DNA adducts suitable biomarkers of exposure? Toxicol Lett 293:21-30 (2018) doi:10.1016/j.toxlet.2017.12.014
* Cheng X et al. Advances in sulfur mustard-induced DNA adducts: Characterization and detection. Toxicol Lett 344:46-57 (2021) doi:10.1016/j.toxlet.2021.03.004
